Metabolic origins, compartmentalization, and regulatory network of propionyl-CoA and Kpr
Lysine Propionylation as a Metabolically Coupled PTM: Mechanisms, Functional Consequences, and Therapeutic Potentials. Zhuofan Liu, et al. Int J Mol Sci. 2026 Apr;27(7). PMC13073539, F2

Metabolic origins, compartmentalization, and regulatory network of propionyl-CoA and Kpr. This schematic summarizes major sources of propionyl-CoA and the writer/eraser/reader network governing Kpr on histone and non-histone proteins. Exogenous propionate (e.g., microbiota-derived) can be activated to propionyl-CoA by acyl-CoA synthetases (e.g., ACSS2), whereas endogenous propionyl-CoA is generated primarily in mitochondria through catabolism of propiogenic substrates. Mitochondrial propionyl-CoA is normally routed to the TCA cycle via the propionyl-CoA carboxylase/methylmalonyl-CoA/succinyl-CoA pathway. When propionyl-CoA accumulates, a fraction can be buffered as propionyl-carnitine and redistributed to extra-mitochondrial compartments. Propionyl-CoA can also be produced in nucleus via catabolism of BCAA (e.g., isoleucine). Propionyl-CoA serves as the direct acyl donor for Kpr, which is written by KATs, erased by sirtuins and class I HDACs, and recognized by multiple reader modules. Kpr influences chromatin organization and transcriptional activity, whereas non-histone propionylation modulates protein stability and synthesis. Created in BioRender. Z.L. (2026) https://BioRender.com

Possible Homo sapiens genes, matched automatically to the figure's text: KAT8, SIRT3, SIRT1, SIRT6, SIRT7, ACSS2, ACSS3, CRAT, CECR2, TAF1, YEATS2
